# muconate cycloisomerase
KEGG reaction R09229

[Equation]
3-Methyl-cis,cis-hexadienedioate <=> 3-Methylmuconolactone

[Compounds]
* 3-Methyl-cis,cis-hexadienedioate (C04112, C7H8O4)
* 3-Methylmuconolactone (C04558, C7H8O4)

[Substrate-product pairs]
* 3-Methyl-cis,cis-hexadienedioate / 3-Methylmuconolactone (RC00903)

[Pathways]
* Toluene degradation (map00623)
* Microbial metabolism in diverse environments (map01120)
* Degradation of aromatic compounds (map01220)

[Enzymes]
* muconate cycloisomerase (EC 5.5.1.1)

[Orthologs]
* muconate cycloisomerase (catB, K01856)
